Arabidopsis thaliana: enzymatic reactions outside pathways, EC 5.3

Source: AraCyc

Reactions:
- vinylacetyl-CoA => crotonyl-CoA (EC 5.3.3.3; VINYLACETYL-COA-DELTA-ISOMERASE-RXN)
   enzyme: vinylacetyl-CoA Delta-isomerase, encoded by AT4G25900, AT3G01590, AT4G23730, AT5G66530, AT5G14500, AT3G61610, AT5G57330
- hexulose 6-phosphate <=> β-D-fructofuranose 6-phosphate (EC 5.3.1.27; R12-RXN)
   enzyme: 6-phospho-3-hexuloisomerase, encoded by AT5G52190
- (E)-alk-1-en-1-SO-peroxol => (Z)-alkanethial oxide (EC 5.3.99.12; RXN-22459)
   enzyme: lachrymatory-factor synthase, encoded by AT2G25770, AT4G32870
- α-D-xylopyranose <=> α-D-xylulofuranose (EC 5.3.1.5; XYLISOM-RXN)
   enzyme: xylose isomerase, encoded by AT5G57655
- prostaglandin H2 => thromboxane A2 (EC 5.3.99.5; THROMBOXANE-A-SYNTHASE-RXN)
   enzyme: thromboxane-A synthase, encoded by AT2G26170
- β-L-arabinopyranose <=> L-ribulose (EC 5.3.1.4; ARABISOM-RXN)
   enzyme: L-arabinose isomerase, encoded by AT3G51610
- a 3-oxo-δ5-steroid <=> a 3-oxo-Δ4-steroid (EC 5.3.3.1; STEROID-DELTA-ISOMERASE-RXN)
   enzyme: steroid Delta-isomerase, encoded by AT1G71480
- (E)-prop-1-en-1-SO-peroxol => (Z)-propanethial oxide (EC 5.3.99.12; RXN-8911)
   enzyme: lachrymatory-factor synthase, encoded by AT2G25770, AT4G32870
- prostaglandin H2 => prostaglandin E2 (EC 5.3.99.3; PROSTAGLANDIN-E-SYNTHASE-RXN)
   enzyme: prostaglandin-E synthase, encoded by AT5G42150
- 3-phenyl-2-oxopropanoate <=> enol-phenylpyruvate (EC 5.3.2.1; PHENYLPYRUVATE-TAUTOMERASE-RXN; spontaneous)
   enzyme: phenylpyruvate tautomerase, encoded by AT5G57170, AT5G01650, AT3G51660
- (3E,5Z)-tetradeca-3,5-dienoyl-CoA <=> (2E,4E)-tetradeca-2,4-dienoyl-CoA (EC 5.3.3.21; RXN-14714)
   enzyme: Delta(3,5)-Delta(2,4)-dienoyl-CoA isomerase, peroxisomal, encoded by AT5G43280; located in peroxisome
- oxaloacetate <=> enol-oxaloacetate (EC 5.3.2.2; OXALOACETATE-TAUTOMERASE-RXN)
   enzyme: oxaloacetate tautomerase, encoded by AT4G15940, AT3G16700
